A KEGG organism pathway
Organism: Homo sapiens (human) (Eukaryotes > Animals > Mammals > Primates)

Interactions and regulation
Key: -> activation, -| inhibition, => induced expression, =| repressed expression, --- binding, -+- dissociation, ..> indirect effect, -/- lost interaction, ... state change.
HRAS -> ARAF/RAF1/BRAF
ARAF/RAF1/BRAF -> MAP2K1/MAP2K2 (phosphorylation)
MAP2K1/MAP2K2 -> MAPK1/MAPK3 (phosphorylation)
MAPK1/MAPK3 -> RPS6KA5 (phosphorylation)
FGFR3 ..> HRAS/KRAS/NRAS
HRAS/KRAS/NRAS -> ARAF/RAF1/BRAF
RASSF1 -/- HRAS/KRAS/NRAS
DAPK1/DAPK3/DAPK2 -/- MAPK1/MAPK3
CDKN2A -/- MDM2
MDM2 -| TP53
CDKN1A -/- the complex of CDK4 + CCND1
the complex of CDK4 + CCND1 phosphorylates RB1
CDKN2A -/- the complex of CDK4 + CCND1
E2F1/E2F2/E2F3 -+- RB1
EGF -> ERBB2; EGFR

Genes
CDK4 (1019): cyclin dependent kinase 4 [K02089; EC 2.7.11.22]
CDKN1A (1026): cyclin dependent kinase inhibitor 1A [K06625]
CDKN2A (1029): cyclin dependent kinase inhibitor 2A [K06621]
RASSF1 (11186): Ras association domain family member 1 [K09850]
DAPK1 (1612): death associated protein kinase 1 [K08803; EC 2.7.11.1]
DAPK3 (1613): death associated protein kinase 3 [K08803; EC 2.7.11.1]
HBEGF (1839): heparin binding EGF like growth factor [K08523]
E2F1 (1869): E2F transcription factor 1 [K06620, K17454]
E2F2 (1870): E2F transcription factor 2 [K09389]
E2F3 (1871): E2F transcription factor 3 [K06620]
TYMP (1890): thymidine phosphorylase [K00758; EC 2.4.2.4]
EGF (1950): epidermal growth factor [K04357]
EGFR (1956): epidermal growth factor receptor [K04361; EC 2.7.10.1]
ERBB2 (2064): erb-b2 receptor tyrosine kinase 2 [K05083; EC 2.7.10.1]
FGFR3 (2261): fibroblast growth factor receptor 3 [K05094; EC 2.7.10.1]
DAPK2 (23604): death associated protein kinase 2 [K08803; EC 2.7.11.1]
HRAS (3265): HRas proto-oncogene, GTPase [K02833]
CXCL8 (3576): C-X-C motif chemokine ligand 8 [K10030]
ARAF (369): A-Raf proto-oncogene, serine/threonine kinase [K08845; EC 2.7.11.1]
KRAS (3845): KRAS proto-oncogene, GTPase [K07827]
MDM2 (4193): MDM2 proto-oncogene [K06643; EC 2.3.2.27]
MMP1 (4312): matrix metallopeptidase 1 [K01388; EC 3.4.24.7]
MMP2 (4313): matrix metallopeptidase 2 [K01398; EC 3.4.24.24]
MMP9 (4318): matrix metallopeptidase 9 [K01403; EC 3.4.24.35]
MYC (4609): MYC proto-oncogene, bHLH transcription factor [K04377]
NRAS (4893): NRAS proto-oncogene, GTPase [K07828]
MAPK1 (5594): mitogen-activated protein kinase 1 [K04371; EC 2.7.11.24]
MAPK3 (5595): mitogen-activated protein kinase 3 [K04371; EC 2.7.11.24]
MAP2K1 (5604): mitogen-activated protein kinase kinase 1 [K04368; EC 2.7.12.2]
MAP2K2 (5605): mitogen-activated protein kinase kinase 2 [K04369; EC 2.7.12.2]
RAF1 (5894): Raf-1 proto-oncogene, serine/threonine kinase [K04366; EC 2.7.11.1]
RB1 (5925): RB transcriptional corepressor 1 [K06618]
CCND1 (595): cyclin D1 [K04503]
SRC (6714): SRC proto-oncogene, non-receptor tyrosine kinase [K05704; EC 2.7.10.2]
BRAF (673): B-Raf proto-oncogene, serine/threonine kinase [K04365; EC 2.7.11.1]
THBS1 (7057): thrombospondin 1 [K16857]
TP53 (7157): tumor protein p53 [K04451]
UPK3A (7380): uroplakin 3A [K19520]
VEGFA (7422): vascular endothelial growth factor A [K05448]
RPS6KA5 (9252): ribosomal protein S6 kinase A5 [K04445; EC 2.7.11.1]
CDH1 (999): cadherin 1 [K05689]

Name of this pathway: Bladder cancer - Homo sapiens (human)
KEGG pathway hsa05219
Class: Human Diseases > Cancer: specific types

The urothelium covers the luminal surface of almost the entire urinary tract, extending from the renal pelvis, through the ureter and bladder, to the proximal urethra. The majority of urothelial carcinoma are bladder carcinomas, and urothelial carcinomas of the renal pelvis and ureter account for only approximately 7% of the total. Urothelial tumours arise and evolve through divergent phenotypic pathways. Some tumours progress from urothelial hyperplasia to low-grade non-invasive superficial papillary tumours. More aggressive variants arise either from flat, high-grade carcinoma in situ (CIS) and progress to invasive tumours, or they arise de novo as invasive tumours. Low-grade papillary tumors frequently show a constitutive activation of the receptor tyrosine kinase-Ras pathway, exhibiting activating mutations in the HRAS and fibroblast growth factor receptor 3 (FGFR3) genes. In contrast, CIS and invasive tumors frequently show alterations in the TP53 and RB genes and pathways. Invasion and metastases are promoted by several factors that alter the tumour microenvironment, including the aberrant expression of E-cadherins (E-cad), matrix metalloproteinases (MMPs), angiogenic factors such as vascular endothelial growth factor (VEGF).

Network elements
Amplified EGFR to RAS-ERK signaling pathway (N00006): EGFR* -> GRB2 -> SOS -> RAS -> RAF -> MEK -> ERK
Mutation-activated FGFR3 to RAS-ERK signaling pathway (N00011): FGFR3* -> GRB2 -> SOS -> RAS -> RAF -> MEK -> ERK -> MSK1 -> MYC
ERBB2-overexpression to RAS-ERK signaling pathway (N00022): EGF -> (ERBB2*+EGFR) -> GRB2 -> SOS -> RAS -> RAF -> MEK -> ERK
EGFR-overexpression to RAS-ERK signaling pathway (N00041): EGFR* -> GRB2 -> SOS -> RAS -> RAF -> MEK -> ERK
Deleted p14(ARF) to p21-cell cycle G1/S (N00067): CDKN2A* // MDM2 -| TP53 => CDKN1A -| (CCND+CDK4/6) -> RB1 // E2F
Deleted p16(INK4a) to p16-cell cycle G1/S (N00071): CDKN2A* // (CCND+CDK4/6) -> RB1 // E2F
Loss of RB1 to cell cycle G1/S (N00074): RB1* // E2F
Mutation-inactivated RB1 to cell cycle G1/S (N00075): RB1* // E2F
HRAS-overexpression to ERK signaling pathway (N00077): HRAS* -> RAF -> MEK -> ERK -> MSK1 -> MYC
Mutation-activated HRAS to ERK signaling pathway (N00078): HRAS* -> RAF -> MEK -> ERK -> MSK1 -> MYC
Mutation-inactivated TP53 to transcription (N00115): TP53* // (CDKN1A,GADD45,BAX,BAK1,DDB2,POLK)

Diseases
Bladder cancer (H00022)

Drugs
Erdafitinib (JAN/USAN/INN)

Related pathways
MAPK signaling pathway; ErbB signaling pathway; Cell cycle; p53 signaling pathway; VEGF signaling pathway; Adherens junction

References
Mitra AP et al. Molecular pathways in invasive bladder cancer: new insights into mechanisms, progression, and target identification. J Clin Oncol 24:5552-64 (2006) doi:10.1200/JCO.2006.08.2073
Wolff EM et al. Mechanisms of Disease: genetic and epigenetic alterations that drive bladder cancer. Nat Clin Pract Urol 2:502-10 (2005) doi:10.1038/ncpuro0318
Wu XR. Urothelial tumorigenesis: a tale of divergent pathways. Nat Rev Cancer 5:713-25 (2005) doi:10.1038/nrc1697
Brown NS et al. Thymidine phosphorylase induces carcinoma cell oxidative stress and promotes secretion of angiogenic factors. Cancer Res 60:6298-302 (2000)
Bellmunt J et al. Novel approaches with targeted therapies in bladder cancer. Therapy of bladder cancer by blockade of the epidermal growth factor receptor family. Crit Rev Oncol Hematol 46 Suppl:S85-104 (2003) doi:10.1016/S1040-8428(03)00067-2
Sugano K and Kakizoe T. Genetic alterations in bladder cancer and their clinical applications in molecular tumor staging. Nat Clin Pract Urol 3:642-52 (2006) doi:10.1038/ncpuro0649
Dunn KL et al. The Ras-MAPK signal transduction pathway, cancer and chromatin remodeling. Biochem Cell Biol 83:1-14 (2005) doi:10.1139/o04-121
Williams SG and Stein JP. Molecular pathways in bladder cancer. Urol Res 32:373-85 (2004) doi:10.1007/s00240-003-0345-y
